SCPs1 inhibiting melanogenesis in B16 mouse melanoma cells
Silver Carp (Hypophthalmichthys molitrix) Scale Collagen Peptides-1 (SCPs1) Inhibit Melanogenesis through Downregulation of the cAMP-CREB Signaling Pathway. Hai-Lan Li, et al. Nutrients. 2023 Jun;15(11). PMC10254681, F5

Mechanism of SCPs1 inhibiting melanogenesis in B16 mouse melanoma cells. The effects of cAMP-CREB pathway, GSH and ROS on melanogenesis were studied

Text mining of the figure suggests these Homo sapiens genes: STAMBP, MC1R, PRKAR1A, PRKAR1B, PRKAR2A, PRKAR2B, PRKACA, PRKACB, PRKACG, MITF, CREB1, CREB3, CREB5, CREB3L1, CREB3L2, CREB3L3, CREB3L4, CREM, ATF1, ATF2, DCT, PRSS1, RANBP2, TRP-AGG2-5, TRPC1, TYRP1, CAMP
